phosphatidylethanolamine dihexadecanoyl (cpd15531) in ModelSEED biochemistry

formula C37H74NO8P, charge 0, mass 691.0

BiGG pe160

Formed in:
- ATP + Palmitate + 2-Acyl-sn-glycero-3-phosphoethanolamine (n-C16:0) <=> PPi + AMP + phosphatidylethanolamine dihexadecanoyl (rxn07949, EC 2.3.1.40)
- H2O [inside] + ATP [inside] + phosphatidylethanolamine dihexadecanoyl [inside] => ADP [inside] + Phosphate [inside] + H+ [inside] + phosphatidylethanolamine dihexadecanoyl [outside] (rxn09076)
- 2 H+ + phosphatidylserine dihexadecanoyl <=> CO2 + phosphatidylethanolamine dihexadecanoyl (rxn09200, EC 4.1.1.65)
Consumed in:
- applipoprotein + phosphatidylethanolamine dihexadecanoyl <=> H+ + Lipoprotein + 2-Acyl-sn-glycero-3-phosphoethanolamine (n-C16:0) (rxn08119)
- H2O + phosphatidylethanolamine dihexadecanoyl <=> H+ + Palmitate + 2-Acyl-sn-glycero-3-phosphoethanolamine (n-C16:0) (rxn09133, EC 3.1.1.32)
- H2O + phosphatidylethanolamine dihexadecanoyl <=> H+ + Palmitate + 1-Acyl-sn-glycero-3-phosphoethanolamine hexadecanoyl (rxn09154, EC 3.1.1.4)
- 0.01816 phosphatidylethanolamine ditetradecanoyl + 0.07327 phosphatidylethanolamine dihexadecanoyl + 0.02483 phosphatidylethanolamine dioctadecanoyl + 0.005699 Phosphatidylglycerol ditetradecanoyl + 0.02308 Phosphatidylglycerol dihexadecanoyl + 0.007846 Phosphatidylglycerol dioctadecanoyl + 0.05369 Diisoheptadecanoylphosphatidylethanolamine + 0.1262 Dianteisoheptadecanoylphosphatidylethanolamine + 0.008684 Diisotetradecanoylphosphatidylethanolamine + 0.1459 Diisopentadecanoylphosphatidylethanolamine + 0.2473 Dianteisopentadecanoylphosphatidylethanolamine + 0.0341 Diisohexadecanoylphosphatidylethanolamine + 0.008709 Triglucosyl-1,2 dipalmitoylglycerol + 0.002095 Triglucosyl-1,2 dimyristoylglycerol + 0.003029 Triglucosyl-1,2 distearoylglycerol + 0.006468 Triglucosyl-1,2 diisoheptadecanoylglycerol + 0.0152 Triglucosyl-1,2 dianteisoheptadecanoylglycerol + 0.001002 Triglucosyl-1,2 diisotetradecanoylglycerol + 0.0171 Triglucosyl-1,2 diisopentadecanoylglycerol + 0.02897 Triglucosyl-1,2 dianteisopentadecanoylglycerol + 0.004053 Triglucosyl-1,2 diisohexadecanoylglycerol + 0.01694 Diisoheptadecanoylphosphatidylglycerol + 0.03982 Dianteisoheptadecanoylphosphatidylglycerol + 0.002726 Diisotetradecanoylphosphatidylglycerol + 0.04589 Diisopentadecanoylphosphatidylglycerol + 0.07776 Dianteisopentadecanoylphosphatidylglycerol + 0.01074 Diisohexadecanoylphosphatidylglycerol + 0.01447 Diglucosyl-1,2 dipalmitoylglycerol + 0.003517 Diglucosyl-1,2 dimyristoylglycerol + 0.004989 Diglucosyl-1,2 distearoylglycerol + 0.0107 Diglucosyl-1,2 diisoheptadecanoylglycerol + 0.02515 Diglucosyl-1,2 dianteisoheptadecanoylglycerol + 0.001682 Diglucosyl-1,2 diisotetradecanoylglycerol + 0.02855 Diglucosyl-1,2 diisopentadecanoylglycerol + 0.04838 Diglucosyl-1,2 dianteisopentadecanoylglycerol + 0.006735 Diglucosyl-1,2 diisohexadecanoylglycerol + 0.01119 Monoglucosyl-1,2 dipalmitoylglycerol + 0.00276 Monoglucosyl-1,2 dimyristoylglycerol + 0.003807 Monoglucosyl-1,2 distearoylglycerol + 0.008216 Monoglucosyl-1,2 diisoheptadecanoylglycerol + 0.01931 Monoglucosyl-1,2 dianteisoheptadecanoylglycerol + 0.00132 Monoglucosyl-1,2 diisotetradecanoylglycerol + 0.02224 Monoglucosyl-1,2 diisopentadecanoylglycerol + 0.03768 Monoglucosyl-1,2 dianteisopentadecanoylglycerol + 0.005208 Monoglucosyl-1,2 diisohexadecanoylglycerol + 0.002845 Palmitoyllysylphophatidylglycerol + 0.0006934 Myristoyllysylphophatidylglycerol + 0.0009777 Stearoyllysylphophatidylglycerol + 0.0021 Isoheptadecanoyllysylphophatidylglycerol + 0.004935 Anteisoheptadecanoyllysylphophatidylglycerol + 0.0003316 Isotetradecanoyllysylphophatidylglycerol + 0.005621 Isopentadecanoyllysylphophatidylglycerol + 0.009523 Anteisopentadecanoyllysylphophatidylglycerol + 0.001324 Isohexadecanoyllysylphophatidylglycerol + 0.0005977 Palmitoylcardiolipin (B. subtilis) + 0.0001484 Myristoylcardiolipin (B. subtilis) + 0.0002022 Stearoylcardiolipin (B. subtilis) + 0.0004375 Isoheptadecanoylcardiolipin (B. subtilis) + 0.001028 Anteisoheptadecanoylcardiolipin (B. subtilis) + 0.001192 Isopentadecanoylcardiolipin (B. subtilis) + 0.002019 Anteisopentadecanoylcardiolipin (B. subtilis) + 0.0002781 Isohexadecanoylcardiolipin (B. subtilis) <=> Lipid composition of B. subtilis (rxn10201)
- 6.06e-05 phosphatidylethanolamine ditetradecanoyl + 5.57e-05 phosphatidylethanolamine dihexadecanoyl + 5.15e-05 phosphatidylethanolamine dioctadecanoyl + 5.78e-05 Phosphatidylglycerol ditetradecanoyl + 5.33e-05 Phosphatidylglycerol dihexadecanoyl + 4.95e-05 Phosphatidylglycerol dioctadecanoyl + 5.35e-05 Diisoheptadecanoylphosphatidylethanolamine + 5.35e-05 Dianteisoheptadecanoylphosphatidylethanolamine + 6.06e-05 Diisotetradecanoylphosphatidylethanolamine + 5.8e-05 Diisopentadecanoylphosphatidylethanolamine + 5.8e-05 Dianteisopentadecanoylphosphatidylethanolamine + 5.57e-05 Diisohexadecanoylphosphatidylethanolamine + 5.14e-05 Diisoheptadecanoylphosphatidylglycerol + 5.14e-05 Dianteisoheptadecanoylphosphatidylglycerol + 5.78e-05 Diisotetradecanoylphosphatidylglycerol + 5.55e-05 Diisopentadecanoylphosphatidylglycerol + 5.55e-05 Dianteisopentadecanoylphosphatidylglycerol + 5.33e-05 Diisohexadecanoylphosphatidylglycerol + 2.85e-05 Palmitoylcardiolipin (B. subtilis) + 3.11e-05 Myristoylcardiolipin (B. subtilis) + 2.63e-05 Stearoylcardiolipin (B. subtilis) + 2.74e-05 Isoheptadecanoylcardiolipin (B. subtilis) + 2.74e-05 Anteisoheptadecanoylcardiolipin (B. subtilis) + 2.97e-05 Isopentadecanoylcardiolipin (B. subtilis) + 2.97e-05 Anteisopentadecanoylcardiolipin (B. subtilis) + 2.85e-05 Isohexadecanoylcardiolipin (B. subtilis) <=> Generic lipid content (rxn11921)
- 0.0005249 phosphatidylethanolamine ditetradecanoyl + 0.0004824 phosphatidylethanolamine dihexadecanoyl + 0.0004462 phosphatidylethanolamine dioctadecanoyl <=> Unbranched phosphatidylethanolamine (rxn12465)